References for The Acyl-CoA Thioesterase (ACoA-T) Family (TC 4.C.3)

De Marcos Lousa, C., C.W. van Roermund, V.L. Postis, D. Dietrich, I.D. Kerr, R.J. Wanders, S.A. Baldwin, A. Baker, and F.L. Theodoulou. (2013). Intrinsic acyl-CoA thioesterase activity of a peroxisomal ATP binding cassette transporter is required for transport and metabolism of fatty acids. Proc. Natl. Acad. Sci. USA 110: 1279-1284.
Westin, M.A., M.C. Hunt, and S.E. Alexson. (2008). Short- and medium-chain carnitine acyltransferases and acyl-CoA thioesterases in mouse provide complementary systems for transport of β- oxidation products out of peroxisomes. Cell. Mol. Life Sci. 65: 982-990.